Emraclidine (USAN/INN)
KEGG drug D12468

## Properties
- Formula: C20H21F3N4O
- Exact mass: 390.1667
- Mol weight: 390.40

## Efficacy
- Antipsychotic, Muscarinic acetylcholine receptor M4 positive allosteric modulator

## Targets
- CHRM4

## Pathways of the targets
- Neuroactive ligand-receptor interaction (hsa04080)
- Cholinergic synapse (hsa04725)

## Classification
- Target-based classification of drugs > G Protein-coupled receptors > Rhodopsin family > Acetylcholine (muscarinic) > CHRM4

## Comment
- Treatment of schizophrenia

## Cross-references
- CAS: 2170722-84-4
- PubChem: 497620881
